Pathway figure: Cartoon of the phospholipase CBeta-G protein signaling pathway
Paper: Role of Phospholipase C-β in RNA interference. Finly Philip, et al. Adv Biol Regul. ;53(3):319-330. PMC3805765, F1
Automatic matches of the figure's words to Homo sapiens gene names (unchecked): PRKCE, PLCD4, PRKCD, PRKCB, PLCZ1, PLCB3, PLCB2, PLCB4, PLCB1, PLCE1, FOXM1, PLCD3, PRKCG, PLCD1, PLCG2, PRKCQ, PRKD3, PRKCA, PRKCI, PRKCZ, PLCG1, PRKCH

Caption: Cartoon of the phospholipase Cβ-G protein signaling pathway.
